Organism: Homo sapiens

## Subunits
DNA mismatch repair protein Mlh1 (MLH1, UniProt P40692). Heterodimerizes with PMS2 to form MutL alpha, a component of the post-replicative DNA mismatch repair system (MMR). DNA repair is initiated by MutS alpha (MSH2-MSH6) or MutS beta (MSH2-MSH6) binding to a dsDNA mismatch, then MutL alpha is recruited to the heteroduplex. Assembly of the MutL-MutS-heteroduplex ternary complex in presence of RFC and PCNA is sufficient to activate endonuclease activity of PMS2. It introduces single-strand breaks near the mismatch and thus generates new entry points for the exonuclease EXO1 to degrade the strand containing the mismatch. DNA methylation would prevent cleavage and therefore assure that only the newly mutated DNA strand is going to be corrected. MutL alpha (MLH1-PMS2) interacts physically with the clamp loader subunits of DNA polymerase III, suggesting that it may play a role to recruit the DNA polymerase III to the site of the MMR. Also implicated in DNA damage signaling, a process which induces cell cycle arrest and can lead to apoptosis in case of major DNA damages. Heterodimerizes with MLH3 to form MutL gamma which plays a role in meiosis.
DNA mismatch repair protein Msh2 (MSH2, UniProt P43246). Component of the post-replicative DNA mismatch repair system (MMR). Forms two different heterodimers: MutS alpha (MSH2-MSH6 heterodimer) and MutS beta (MSH2-MSH3 heterodimer) which binds to DNA mismatches thereby initiating DNA repair. When bound, heterodimers bend the DNA helix and shields approximately 20 base pairs. MutS alpha recognizes single base mismatches and dinucleotide insertion-deletion loops (IDL) in the DNA. MutS beta recognizes larger insertion-deletion loops up to 13 nucleotides long. After mismatch binding, MutS alpha or beta forms a ternary complex with the MutL alpha heterodimer, which is thought to be responsible for directing the downstream MMR events, including strand discrimination, excision, and resynthesis. ATP binding and hydrolysis play a pivotal role in mismatch repair functions. The ATPase activity associated with MutS alpha regulates binding similar to a molecular switch: mismatched DNA provokes ADP-->ATP exchange, resulting in a discernible conformational transition that converts MutS alpha into a sliding clamp capable of hydrolysis-independent diffusion along the DNA backbone. This transition is crucial for mismatch repair. MutS alpha may also play a role in DNA homologous recombination repair. In melanocytes may modulate both UV-B-induced cell cycle regulation and apoptosis.
DNA mismatch repair protein Msh6 (MSH6, UniProt P52701). Component of the post-replicative DNA mismatch repair system (MMR). Heterodimerizes with MSH2 to form MutS alpha, which binds to DNA mismatches thereby initiating DNA repair. When bound, MutS alpha bends the DNA helix and shields approximately 20 base pairs, and recognizes single base mismatches and dinucleotide insertion-deletion loops (IDL) in the DNA. After mismatch binding, forms a ternary complex with the MutL alpha heterodimer, which is thought to be responsible for directing the downstream MMR events, including strand discrimination, excision, and resynthesis. ATP binding and hydrolysis play a pivotal role in mismatch repair functions. The ATPase activity associated with MutS alpha regulates binding similar to a molecular switch: mismatched DNA provokes ADP-->ATP exchange, resulting in a discernible conformational transition that converts MutS alpha into a sliding clamp capable of hydrolysis-independent diffusion along the DNA backbone. This transition is crucial for mismatch repair. MutS alpha may also play a role in DNA homologous recombination repair. Recruited on chromatin in G1 and early S phase via its PWWP domain that specifically binds trimethylated 'Lys-36' of histone H3 (H3K36me3): early recruitment to chromatin to be replicated allowing a quick identification of mismatch repair to initiate the DNA mismatch repair reaction.
Mismatch repair endonuclease PMS2 (PMS2, UniProt P54278), EC 3.1.-.-. Component of the post-replicative DNA mismatch repair system (MMR). Heterodimerizes with MLH1 to form MutL alpha. DNA repair is initiated by MutS alpha (MSH2-MSH6) or MutS beta (MSH2-MSH6) binding to a dsDNA mismatch, then MutL alpha is recruited to the heteroduplex. Assembly of the MutL-MutS-heteroduplex ternary complex in presence of RFC and PCNA is sufficient to activate endonuclease activity of PMS2. It introduces single-strand breaks near the mismatch and thus generates new entry points for the exonuclease EXO1 to degrade the strand containing the mismatch. DNA methylation would prevent cleavage and therefore assure that only the newly mutated DNA strand is going to be corrected. MutL alpha (MLH1-PMS2) interacts physically with the clamp loader subunits of DNA polymerase III, suggesting that it may play a role to recruit the DNA polymerase III to the site of the MMR. Also implicated in DNA damage signaling, a process which induces cell cycle arrest and can lead to apoptosis in case of major DNA damages.

Enzyme or complex: MSH2-MSH6-PMS2-MLH1 complex